Organism: Homo sapiens
Source: UniProt tissue, tissue

Members (2):
LCP1, TERT

Category: Peripheral blood T-lymphocytes